Organism: Homo sapiens

Regulation collected from pathway and interaction resources:
MITF (Microphthalmia-associated transcription factor) regulates transcription of [this gene product] [TransmiR; PMID 19056895]
MYC (Myc proto-oncogene protein) represses transcription of [this gene product] [TransmiR; PMID 21903590]
TNF (Tumor necrosis factor) induces transcription of [this gene product] [TransmiR; PMID 26378151]

Target: hsa-let-7f-1*
Identifier: MIMAT0004486